3-(3-hydroxyphenyl)propionate 2-hydroxylase (3-(3-hydroxy-phenyl)propionate hydroxylase, mhpA, UniProt A0A0A8RRE2)

Organism: not recorded
EC: 1.14.13.-

Reactions catalysed:
m-Coumaric acid + Hydrogen Ion + NADH + Oxygen => NAD + Water + 2-Hydroxy-3-(4-hydroxyphenyl)propenoic acid